PGAM1P8 (Homo sapiens): relations recorded in Comparative Toxicogenomics Database

PGAM1P8 is affected by chloropicrin [PMID 26352163]; sodium arsenite [PMID 34032870]; tunicamycin [PMID 29453283].